Caption: Proposed biosynthetic pathway for mycosamine, whereby the mycosamine (in the open rectangle) is shown to be attached at the C-19 position of the nystatin aglycone.
Paper: Analysis of the Mycosamine Biosynthesis and Attachment Genes in the Nystatin Biosynthetic Gene Cluster of Streptomyces noursei ATCC 11455 . Aina Nedal, et al. Appl Environ Microbiol. 2007 Nov;73(22):7400-7407. PMC2168226, F1
Pathway figure: Proposed biosynthetic pathway for mycosamine, whereby the mycosamine (in the open rectangle) is shown to be attached at the C-19 position of the nystatin aglycone
